EC 2.7.1.151: inositol-polyphosphate multikinase (BRENDA) (part 3 of 3)
Reaction: ATP + 1D-myo-inositol 1,4,5,6-tetrakisphosphate = ADP + 1D-myo-inositol 1,3,4,5,6-pentakisphosphate

Subunits:
- IPMK physiologically binds AMP-activated kinase, with binding enhanced by glucose treatment; Mus musculus [Bang 2012]
- domain structure analysis, the enzyme contains an IP3-binding domain and an ATP/Mg2+ binding domain, but no F-actin-binding or CaM-binding domain, and no nucleus localization signal sequence; Saccharomyces cerevisiae, Arabidopsis thaliana [Xia 2005]
- domain structure analysis, the enzyme contains an IP3-binding domain, a nucleus localization signal sequence, and an ATP/Mg2+ binding domain, but no F-actin-binding or CaM-binding domain; Homo sapiens [Xia 2005]
- x * 44000, SDS-PAGE; Rattus norvegicus [Resnick 2005]
- x * 44400, deduced from nucleotide sequence; Rattus norvegicus [Saiardi 2001]
- x * 47219, amino acid sequence calculation; Homo sapiens [Nalaskowski 2002]
- tetramer (4 * 58000, SDS-PAGE); Oryza sativa [Yotsushima 1995]

Molecular weight:
- 234000 Da (gel filtration); Oryza sativa [Yotsushima 1995]
- 33000 Da (calculated and confirmed by Western Blot analysis); Arabidopsis thaliana [Yang 2008]
- 44000 Da (x * 44000, SDS-PAGE); Rattus norvegicus [Resnick 2005]
- 44400 Da (x * 44400, deduced from nucleotide sequence); Rattus norvegicus [Saiardi 2001]
- 47219 Da (x * 47219, amino acid sequence calculation); Homo sapiens [Nalaskowski 2002]
- 58000 Da (4 * 58000, SDS-PAGE); Oryza sativa [Yotsushima 1995]

pH optimum:
- 7 (assay at); Saccharomyces cerevisiae [Dubois 2002]
- 7.2 (assay at); Homo sapiens [Chang 2002, Chang 2006, Wang 2017]
- 7.4 (assay at); Rattus norvegicus, Saccharomyces cerevisiae [Resnick 2005]
- 7.5 (assay at); Arabidopsis thaliana, Homo sapiens, Saccharomyces cerevisiae [Stevenson-Paulik 2002, Mayr 2005, Seeds 2005]
- 7.8 (assay at); Homo sapiens [Nalaskowski 2002]
- 8; Gallus gallus [Chakrabarti 1981]

Temperature optimum:
- 30 °C (assay at); Homo sapiens, Saccharomyces cerevisiae [Nalaskowski 2002, Mayr 2005, Resnick 2005]
- 37 °C (assay at); Homo sapiens, Saccharomyces cerevisiae, Arabidopsis thaliana, Rattus norvegicus [Chang 2002, Chang 2006, Dubois 2002, Stevenson-Paulik 2002, Seeds 2005, Resnick 2005, Wang 2017]

Thermal stability:
- 100 °C (1 min, inactivation, purified recombinant isozyme); Arabidopsis thaliana [Stevenson-Paulik 2002]

Stability:
- 2-mercaptoethanol or other -SH containing compounds protect the enzyme; Gallus gallus [Chakrabarti 1981]

Organic solvents:
- enzyme is not affected by 3% v/v DMSO; Homo sapiens [Mayr 2005]

Crystal structure:
- isoform inositol phosphate multikinase alpha, to 2.9 A resolution. The structural core of Arabidopsis thaliana IPMK is homologous to those of Saccharamyces cerevisiae IPMK and Homo sapiens IP3K; Arabidopsis thaliana [Endo-Streeter 2012]
- purified recombinant core catalytic domain of HsIMPK, that contains residues 50 to 416, from which an internal domain comprising residues 263 to 377 is deleted and replaced with a simple Gly-Gly-Ser-Gly-Gly linker, apostructure and catalytic core domain with bound ADP-Ins (1,4,5)P3-Mg and ADP-DiC4-PtdInsP2-Mg, hanging drop vapor diffusion, mixing of 0.002 ml of 38 mg/ml protein solution with 0.002 ml of well solution containing 35% w/v PEG 400, 0.1 M Li2SO4, 100 mM MES-imidazole, pH 6.0, and 50 mM 2-mercaptoethanol, 25°C, to obtain complex structures, apoenzyme crystals are further soaked for 1 day in 35% w/v PEG 400, 100 mM Li2SO4, 100 mM HEPES, pH 7.5, at 25°C, in the presence of 20 mM Ins(1,4,5)P3 or a soluble diC4-analogue of PtdIns(4,5)P2, 10 mM MgCl2, and 5 mM of either Na2ATP or Li2AMP-PNP, X-ray diffraction structure determination and analysis at 1.63-1.93 A resolution. The structure of the IPMK apoenzyme is determined by a molecular replacement approach using a model constructed from the template of yeast ScIPMK (PDB ID 2IF8); Homo sapiens [Wang 2017]
- sitting drop vapor diffusion method. Crystal structure of the yeast inositol phosphate multikinase Ipk2 in the apoform and in a complex with ADP and Mn2+ at up to 2.0 A resolution; Saccharomyces cerevisiae [Holmes 2006]
- Structure database comparisons of the recently solved crystal strucures of Ins(1,4,5)P3-kinase and IPMK confirm the close structural relationship to the lipid inositol kinases despite little primary amino acid sequence similarities.; Saccharomyces cerevisiae [Resnick 2008]

Cloning:
- DNA and amino acid sequence determination and analysis, no functional complementation of yeast mutant strains, expression of the N-terminally His-tagged enzyme in Escherichia coli strain BL21(DE3); Homo sapiens [Chang 2002]
- DNA and amino acid sequence determination and analysis, overexpression as C-terminally GFP-tagged fusion protein in Escherichia coli strain BL21(DE3), transient expression in NRK 52E cells as C- or N-terminally GFP-tagged fusion protein; Homo sapiens [Nalaskowski 2002]
- Examinations of plants deficient in IPMK suggest roles in pollen germination, root growth, as well axillary shoot branching.; Solanum tuberosum [Resnick 2008]
- expressed in Lycopersicon esculentum cv. PKM; Arabidopsis thaliana [Zhang 2009]
- expression in bacteria as glutathione S-transferase fusion protein; Saccharomyces cerevisiae [York 1999]
- expression in enzyme-deficient yeast cells, stable overexpression in HEK-293 cells, abrogates the in vivo elevation of 1D-myo-inositol 1,4,5,6-tetrakisphosphate from the Salmonella dublin SopB protein; Homo sapiens [Chang 2006]
- expression in HEK293 cells as glutathione S-transferase fusion protein; Saccharomyces cerevisiae [Saiardi 1999]
- expression in Saccharomyces cerevisiae. A lysine accumulation phenotype of ScIpk2DELTA mutant yeast is rescued by Solanum tuberosum inositol phosphate multikinase; Solanum tuberosum [Caddick 2007]
- Expression of AtIpk2b in yeast mutant arg82D, quantitative real-time PCR analysis of AtIpk2b expression in Arabidopsis. AtIpk2b cDNA containing the complete open reading frame is inserted via XbaI-SalI sites into the binary vector pBinAR-HPT. Resulting construct is introduced into Agrobacterium tumefaciens (strain LBA4404). Tobacco leaf disks are infected with the transformed Agrobacteria.; Arabidopsis thaliana [Yang 2008]
- expression of HA-tagged enzyme in human HEK293 and in COS-7 cells; Rattus norvegicus [Resnick 2005]
- expression of wild-type enzyme and deletion mutant in Escherichia coli; Homo sapiens [Mayr 2005]
- gene impk, adeno-associated virus serotype 2-mediated delivery of IPMK into mouse brain, in the striatum of R6/2 Huntington's disease mice; Homo sapiens [Ahmed 2015]
- gene impk, recombinant GST-tagged IMPK overexpression in human colon cancer cell line HCT-116 and the human osteosarcoma cell line U2-OS. Overexpression of kinase-deficient IPMK inhibits cell proliferation in etoposide-treated U2OS cells to a similar extent as does wild-type IPMK; Homo sapiens [Xu 2013c]
- gene ipk2 is located on chromosome 10; Mus musculus [Frederick 2005]
- gene ipmk, recombinant expression of His-tagged wild-type and mutant enzymes in Escherichia coli; Homo sapiens [Wang 2017]
- gene KCS1, subcloning in Escherichia coli strain XL1-B, overexpression in strain arg82DELTA, expression in strain 12S16cpep4D; Saccharomyces cerevisiae [Dubois 2002]
- genetic map of inositol metabolism, overexpression of isozyme Kcs1 can complement isozyme Ipk2 deficiency; Saccharomyces cerevisiae [Seeds 2005]
- His-tagged enzyme, expression in Escherichia coli; Rattus norvegicus [Saiardi 2001]
- IPMK knockout mice demonstrates the critical roles of IPMK in embryogenesis and central nevous system development. Deletion of IPMK in mice results in early lethality.; Homo sapiens, Rattus norvegicus [Resnick 2008]
- isozyme Ipk2alpha, location on chromosome 5, DNA and amino acid sequence determination and analysis, expression of wild-type and mutant isozyme in Escherichia coli with or without GST-fusion tag, functional complementation of an enzyme-deficient yeast strain; Arabidopsis thaliana [Stevenson-Paulik 2002]
- isozyme Ipk2beta, location on chromosome 5, DNA and amino acid sequence determination and analysis, expression of wild-type and mutant isozyme in Escherichia coli with or without GST-fusion tag, functional complementation of an enzyme-deficient yeast strain; Arabidopsis thaliana [Stevenson-Paulik 2002]
- Observed derepression and constitutive elevated levels levels of the transcripts in IPMK mutant yeast but not in ipk1- or ipk6-deficient yeasts confirms the requirement of IPMK in the transcriptional regulation of arginine anabolism and catabolism.; Saccharomyces cerevisiae [Resnick 2008]
- overexpressed in Escherichia coli strain BL21Star; Saccharomyces cerevisiae [Holmes 2006]
- To create an AtIpk2b overexpression construct, the AtIpk2b cDNA is cut from plasmid pmIP3K with XbaI-XhoI and inserted via XbaI-SalI sites into pBinAR-HPT vector behind the cauliflower mosaic virus 35S promoter. The resulting plasmid is first introduced into Agrobacterium tumefaciens by electroporation and then transformed Arabidopsis ecotype C24 by vacuum infiltration. Transgenic plants are selected on MS medium containing 20 mg/L hygromycin. Eleven AtIpk2b overexpression plants, named OX-2, OX-3, OX-5, OX-8, OX-9, OX-15, OX-25, OX-26, OX-33, OX-35, and OX-64, are identified. Compared to the wild type, branching of axillary shoots is more pronounced in the overexpression lines.; Arabidopsis thaliana [Zhang 2007]
- While wild-type yeast displays sequential phosphorylation of Ins(1,4,5)P3 to Ins6, mutation of locus termed GSL3 resulted in the loss of Ins(1,4,5)P3-initiated higher isnositol polyphosphate metabolism. IPMK is identified as GSL3 (Ipk2) and confirmed its requirement for mRNA export.; Saccharomyces cerevisiae [Resnick 2008]

Purification:
- ammonium sulfate, Con A-Sepharose, DEAE-Toyopearl, 5'AMP-Sepharose; Oryza sativa [Yotsushima 1995]
- ammonuium sulfate, DEAE-cellulose; Gallus gallus [Chakrabarti 1981]
- native enzyme partially by nuclear fraction preparation; Rattus norvegicus, Saccharomyces cerevisiae [Resnick 2005]
- recombinant enzyme; Saccharomyces cerevisiae [York 1999]
- recombinant enzyme from Escherichia coli strain BL21(DE3) to near homogeneity by ion exchange and phosphocellulose resin chromatography; Homo sapiens [Nalaskowski 2002]
- recombinant enzyme from strain expression in strain 12S16cpep4D by nickel affinity chromatography; Saccharomyces cerevisiae [Dubois 2002]
- recombinant GST-fusion isozymes from Escherichia coli by glutathione affinity chromatography; Arabidopsis thaliana [Stevenson-Paulik 2002]
- recombinant His-tagged wild-type and mutant enzymes from Escherichia coli by nickel affinity and heparin affinity chromatography, followed by tag cleavage through TEV protease, another step of heparin affinity chromatography, and gel filtration; Homo sapiens [Wang 2017]
- recombinant N-terminally His-tagged enzyme from Escherichia coli strain BL21(DE3) by cobalt affinity chromatography; Homo sapiens [Chang 2002]
- recombinant wild-type enzyme and deletion mutant from Escherichia coli by ion exchange and phosphocellulose resin chromatography; Homo sapiens [Mayr 2005]

Application:
- agriculture (transgenic tomato plants show increased tolerance to drought, cold and oxidative stress); Arabidopsis thaliana [Zhang 2009]
- medicine (delivery of IPMK in a transgenic Huntington's disease model improves pathological changes and motor performance. The Ctip2-IPMK-Akt signaling pathway provides a previously unidentified therapeutic target for Huntington's disease); Homo sapiens [Ahmed 2015]
- medicine (putative treatment of cancer); Drosophila melanogaster, Homo sapiens, Rattus norvegicus, Saccharomyces cerevisiae, Solanum tuberosum, Arabidopsis thaliana [Resnick 2008]

Names used:
- the enzyme belongs to the IPK family of enzymes; Arabidopsis thaliana [Stevenson-Paulik 2002]
- 1,3,4,6-tetrakisphosphate 5-kinase; Homo sapiens [Chang 2002]
- 5-kinase; Homo sapiens [Chang 2006]
- Arg82; Saccharomyces cerevisiae, Arabidopsis thaliana [Seeds 2005, Resnick 2005, Saiardi 2005, Endo-Streeter 2012]
- Arg82 (enzyme is an arginine-sensitive nuclear transcription factor); Saccharomyces cerevisiae [Resnick 2008]
- ArgRIII; Saccharomyces cerevisiae [Resnick 2005]
- ARGSIII; Saccharomyces cerevisiae [Resnick 2008]
- AtIpk2a; Arabidopsis thaliana [Resnick 2008, Zhang 2007]
- AtIpk2a (gene of isoform alpha, 84% similarity and 73% identity with AtIpk2b); Arabidopsis thaliana [Zhang 2007]
- AtIpk2b; Arabidopsis thaliana [Resnick 2008, Zhang 2007]
- AtIpk2b (gene of isoform beta, 84% similarity and 73% identity with AtIpk2a); Arabidopsis thaliana [Zhang 2007]
- AtIpk2beta; Arabidopsis thaliana [Yang 2008]
- HsIPMK; Homo sapiens [Wang 2017]
- Impk; Homo sapiens, Saccharomyces cerevisiae, Arabidopsis thaliana [Xia 2005, Saiardi 2005, Ahmed 2015]
- inositol 1,4,5-trisphosphate 3-kinase; Saccharomyces cerevisiae, Arabidopsis thaliana, Mus musculus [Xia 2005, Seeds 2005, Leyman 2007, Yang 2008, Zhang 2007]
- inositol phosphate multikinase; Homo sapiens [Chang 2002, Chang 2006, Nalaskowski 2002, Wickramasinghe 2013, Wang 2017]
- inositol phosphate multikinase 2; Saccharomyces cerevisiae [Holmes 2006]
- inositol polyphosphate 6-/3-kinase; Arabidopsis thaliana [Yang 2008, Zhang 2007, Zhang 2009]
- inositol polyphosphate kinase; Saccharomyces cerevisiae, Mus musculus [Dubois 2002, Frederick 2005]
- inositol polyphosphate multikinase; Homo sapiens, Saccharomyces cerevisiae, Rattus norvegicus, Mus musculus [Chang 2006, Mayr 2005, Seeds 2005, Resnick 2005, Saiardi 2005, Frederick 2005, Xu 2013a, Xu 2013b, Ahmed 2015, Xu 2013c]
- Ins(1,4,5)P3 3-kinase; Homo sapiens, Rattus norvegicus [Resnick 2008]
- InsP4 5-kinase; Homo sapiens [Chang 2002]
- InsP4 5-kinase (in humans); Homo sapiens [Resnick 2008]
- IP3 3-kinase; Saccharomyces cerevisiae, Arabidopsis thaliana [Xia 2005]
- IP3/IP4 6-/3-kinase; Arabidopsis thaliana [Stevenson-Paulik 2002]
- IP3K; Saccharomyces cerevisiae, Arabidopsis thaliana, Homo sapiens [Xia 2005, Yang 2008, Zhang 2007, Wang 2017]
- IPK; Mus musculus [Frederick 2005]
- Ipk2; Saccharomyces cerevisiae, Arabidopsis thaliana, Mus musculus, Drosophila melanogaster [Xia 2005, Stevenson-Paulik 2002, Seeds 2005, Resnick 2005, Frederick 2005, Holmes 2006, Resnick 2008]
- Ipk2/Impk/IP3K; Saccharomyces cerevisiae, Arabidopsis thaliana [Xia 2005]
- Ipk2a; Arabidopsis thaliana [Endo-Streeter 2012]
- Ipk2beta/IP3K; Arabidopsis thaliana [Xia 2005]
- IPKII; Saccharomyces cerevisiae [Resnick 2008]
- IPMK; Homo sapiens, Rattus norvegicus, Saccharomyces cerevisiae, Mus musculus [Chang 2006, Nalaskowski 2002, Mayr 2005, Resnick 2005, Gao 2007, Resnick 2008, Kim 2011, Xu 2013a, Wickramasinghe 2013, Xu 2013b, Xu 2013c, Wang 2017]
- IPMK (enzyme phosphorylates sequentially InsP3 to InsP6); Rattus norvegicus [Resnick 2008]
- IPMK (enzyme phosphorylates sequentially inositol trisphosphate to inositol heakisphosphate); Solanum tuberosum [Resnick 2008]
- IPMK (enzyme phosphorylates sequentially inositol trisphosphate to inositol hexakisphosphate); Homo sapiens [Resnick 2008]
- ITPK1; Homo sapiens [Riley 2006]
- Kcs1; Saccharomyces cerevisiae [Seeds 2005]
- Kcs1p; Saccharomyces cerevisiae [Dubois 2002]
- PI3K (non-canonical); Saccharomyces cerevisiae [Resnick 2008]
- StIPMK; Solanum tuberosum [Caddick 2007]

References:
[Chakrabarti 1981] Chakrabarti, S.; Biswas, B.B. Metabolism of inositol phosphates. Part XIV. Evidence for the existence of a phosphoinositol kinase in chicken erythrocytes (1981), Indian J. Biochem. Biophys., 18, 398-401.
[Yotsushima 1995] Yotsushima, K.; Mitsui, T.; Hayakawa, T. Purification of phosphoinositol kinase from suspension-cultured cells of rice (Oryza sativa L.) (1995), Biosci. Biotechnol. Biochem., 59, 1953-1955.
[Saiardi 1999] Saiardi, A.; Erdjument-Bromage, H.; Snowman, A.M.; Tempst, P.; Snyder, S.H. Synthesis of diphosphoinositol pentakisphosphate by a newly identified family of higher inositol polyphosphate kinases (1999), Curr. Biol., 9, 1323-1326.
[York 1999] York, J.D.; Odom, A.R.; Murphy, R.; Ives, E.B.; Wente, S.R. A phospholipase C-dependent inositol polyphosphate kinase pathway required for efficient messenger RNA export (1999), Science, 285, 96-100.
[Saiardi 2001] Saiardi, A.; Nagata, E.; Luo, H.R.; Sawa, A.; Luo, X.; Snowman, A.M.; Snyder, S.H. Mammalian inositol polyphosphate multikinase synthesizes inositol 1,4,5-trisphosphate and an inositol pyrophosphate (2001), Proc. Natl. Acad. Sci. USA, 98, 2306-2311.
[Chang 2002] Chang, S.C.; Miller, A.L.; Feng, Y.; Wente, S.R.; Majerus, P.W. The human homolog of the rat inositol phosphate multikinase is an inositol 1,3,4,6-tetrakisphosphate 5-kinase (2002), J. Biol. Chem., 277, 43836-43843.
[Chang 2006] Chang, S.C.; Majerus, P.W. Inositol polyphosphate multikinase regulates inositol 1,4,5,6-tetrakisphosphate (2006), Biochem. Biophys. Res. Commun., 339, 209-216.
[Nalaskowski 2002] Nalaskowski, M.M.; Deschermeier, C.; Fanick, W.; Mayr, G.W. The human homologue of yeast ArgRIII protein is an inositol phosphate multikinase with predominantly nuclear localization (2002), Biochem. J., 366, 549-556.
[Xia 2005] Xia, H.J.; Yang, G. Inositol 1,4,5-trisphosphate 3-kinases: functions and regulations (2005), Cell Res., 15, 83-91.
[Dubois 2002] Dubois, E.; Scherens, B.; Vierendeels, F.; Ho, M.M.W.; Messenguy, F.; Shears, S.B. In Saccharomyces cerevisiae, the inositol polyphosphate kinase activity of Kcs1p is required for resistance to salt stress, cell wall integrity, and vacuolar morphogenesis (2002), J. Biol. Chem., 277, 23755-23763.
[Stevenson-Paulik 2002] Stevenson-Paulik, J.; Odom, A.R.; York, J.D. Molecular and biochemical characterization of two plant inositol polyphosphate 6-/3-/5-kinases (2002), J. Biol. Chem., 277, 42711-42718.
[Mayr 2005] Mayr, G.W.; Windhorst, S.; Hillemeier, K. Antiproliferative plant and synthetic polyphenolics are specific inhibitors of vertebrate inositol-1,4,5-trisphosphate 3-kinases and inositol polyphosphate multikinase (2005), J. Biol. Chem., 280, 13229-13240.
[Seeds 2005] Seeds, A.M.; Bastidas, R.J.; York, J.D. Molecular definition of a novel inositol polyphosphate metabolic pathway initiated by inositol 1,4,5-trisphosphate 3-kinase activity in Saccharomyces cerevisiae (2005), J. Biol. Chem., 280, 27654-27661.
[Resnick 2005] Resnick, A.C.; Snowman, A.M.; Kang, B.N.; Hurt, K.J.; Snyder, S.H.; Saiardi, A. Inositol polyphosphate multikinase is a nuclear PI3-kinase with transcriptional regulatory activity (2005), Proc. Natl. Acad. Sci. USA, 102, 12783-12788.
[Saiardi 2005] Saiardi, A.; Resnick, A.C.; Snowman, A.M.; Wendland, B.; Snyder, S.H. Inositol pyrophosphates regulate cell death and telomere length through phosphoinositide 3-kinase-related protein kinases (2005), Proc. Natl. Acad. Sci. USA, 102, 1911-1914.
[Frederick 2005] Frederick, J.P.; Mattiske, D.; Wofford, J.A.; Megosh, L.C.; Drake, L.Y.; Chiou, S.T.; Hogan, B.L.; York, J.D. An essential role for an inositol polyphosphate multikinase, Ipk2, in mouse embryogenesis and second messenger production (2005), Proc. Natl. Acad. Sci. USA, 102, 8454-8459.
[Caddick 2007] Caddick, S.E.; Harrison, C.J.; Stavridou, I.; Johnson, S.; Brearley, C.A. A lysine accumulation phenotype of ScIpk2Delta mutant yeast is rescued by Solanum tuberosum inositol phosphate multikinase (2007), Biochem. J., 403, 381-389.
[Leyman 2007] Leyman, A.; Pouillon, V.; Bostan, A.; Schurmans, S.; Erneux, C.; Pesesse, X. The absence of expression of the three isoenzymes of the inositol 1,4,5-trisphosphate 3-kinase does not prevent the formation of inositol pentakisphosphate and hexakisphosphate in mouse embryonic fibroblasts (2007), Cell. Signal., 19, 1497-1504.
[Riley 2006] Riley, A.M.; Deleu, S.; Qian, X.; Mitchell, J.; Chung, S.; Adelt, S.; Vogel, G.; Potter, B.V.; Shears, S.B. On the contribution of stereochemistry to human ITPK1 specificity: Ins(1,4,5,6)P4 is not a physiologic substrate (2006), FEBS Lett., 580, 324-330.
[Holmes 2006] Holmes, W.; Jogl, G. Crystal structure of inositol phosphate multikinase 2 and implications for substrate specificity (2006), J. Biol. Chem., 281, 38109-38116.
[Gao 2007] Gao, Y.; Wang, H.Y. Inositol pentakisphosphate mediates Wnt/beta-catenin signaling (2007), J. Biol. Chem., 282, 26490-26502.
[Resnick 2008] Resnick, A.C.; Saiardi, A. Inositol polyphosphate multikinase: metabolic architect of nuclear inositides (2008), Front. Biosci., 13, 856-866.
[Yang 2008] Yang, L.; Tang, R.; Zhu, J.; Liu, H.; Mueller-Roeber, B.; Xia, H.; Zhang, H. Enhancement of stress tolerance in transgenic tobacco plants constitutively expressing AtIpk2beta, an inositol polyphosphate 6-/3-kinase from Arabidopsis thaliana (2008), Plant Mol. Biol., 66, 329-343.
[Zhang 2007] Zhang, Z.B.; Yang, G.; Arana, F.; Chen, Z.; Li, Y.; Xia, H.J. Arabidopsis inositol polyphosphate 6-/3-kinase (AtIpk2beta) is involved in axillary shoot branching via auxin signaling (2007), Plant Physiol., 144, 942-951.
[Zhang 2009] Zhang, Y.; Liu, H.; Li, B.; Zhang, J.T.; Li, Y.; Zhang, H. Generation of selectable marker-free transgenic tomato resistant to drought, cold and oxidative stress using the Cre/loxP DNA excision system (2009), Transgenic Res., 18, 607-619.
[Kim 2011] Kim, S.; Kim, S.F.; Maag, D.; Maxwell, M.J.; Resnick, A.C.; Juluri, K.R.; Chakraborty, A.; Koldobskiy, M.A.; Cha, S.H.; Barrow, R.; Snowman, A.M.; Snyder, S.H. Amino acid signaling to mTOR mediated by inositol polyphosphate multikinase (2011), Cell Metab., 13, 215-221.
[Endo-Streeter 2012] Endo-Streeter, S.; Tsui, M.K.; Odom, A.R.; Block, J.; York, J.D. Structural studies and protein engineering of inositol phosphate multikinase (2012), J. Biol. Chem., 287, 35360-35369.
[Bang 2012] Bang, S.; Kim, S.; Dailey, M.J.; Chen, Y.; Moran, T.H.; Snyder, S.H.; Kim, S.F. AMP-activated protein kinase is physiologically regulated by inositol polyphosphate multikinase (2012), Proc. Natl. Acad. Sci. USA, 109, 616-620.
[Xu 2013a] Xu, R.; Snyder, S. Gene transcription by p53 requires inositol polyphosphate multikinase as a co-activator (2013), Cell Cycle, 12, 1819-1820.
[Wickramasinghe 2013] Wickramasinghe, V.O.; Savill, J.M.; Chavali, S.; Jonsdottir, A.B.; Rajendra, E.; Gruener, T.; Laskey, R.A.; Babu, M.M.; Venkitaraman, A.R. Human inositol polyphosphate multikinase regulates transcript-selective nuclear mRNA export to preserve genome integrity (2013), Mol. Cell, 51, 737-750.
[Xu 2013b] Xu, R.; Paul, B.D.; Smith, D.R.; Tyagi, R.; Rao, F.; Khan, A.B.; Blech, D.J.; Vandiver, M.S.; Harraz, M.M.; Guha, P.; Ahmed, I.; Sen, N.; Gallagher, M.; Snyder, S.H. Inositol polyphosphate multikinase is a transcriptional coactivator required for immediate early gene induction (2013), Proc. Natl. Acad. Sci. USA, 110, 16181-16186.
[Ahmed 2015] Ahmed, I.; Sbodio, J.I.; Harraz, M.M.; Tyagi, R.; Grima, J.C.; Albacarys, L.K.; Hubbi, M.E.; Xu, R.; Kim, S.; Paul, B.D.; Snyder, S.H. Huntingtons disease: neural dysfunction linked to inositol polyphosphate multikinase (2015), Proc. Natl. Acad. Sci. USA, 112, 9751-9756.
[Xu 2013c] Xu, R.; Sen, N.; Paul, B.D.; Snowman, A.M.; Rao, F.; Vandiver, M.S.; Xu, J.; Snyder, S.H. Inositol polyphosphate multikinase is a coactivator of p53-mediated transcription and cell death (2013), Sci. Signal., 6, ra22.
[Wang 2017] Wang, H.; Shears, S.B. Structural features of human inositol phosphate multikinase rationalize its inositol phosphate kinase and phosphoinositide 3-kinase activities (2017), J. Biol. Chem., 292, 18192-18202 .